# ITGA7+ITGB1
Organism: Homo sapiens

Ligands in cell-cell communication lists:
- LAMA1 (Laminin subunit alpha-1): listed by CellChatDB (via LIANA), CellChatDB v2, Cellinker (via LIANA), LIANA consensus, OmniPath ligrecextra; LAMININ signalling; ecm-receptor; KEGG: hsa04512; PMID 11278916
- LAMA2 (Laminin subunit alpha-2): listed by CellChatDB (via LIANA), CellChatDB v2, Cellinker (via LIANA), LIANA consensus, OmniPath ligrecextra; LAMININ signalling; ecm-receptor; KEGG: hsa04512; PMID 11278916
- LAMC1 (Laminin subunit gamma-1): listed by CellChatDB (via LIANA), CellChatDB v2, CellPhoneDB (via LIANA), LIANA consensus, OmniPath ligrecextra; LAMININ signalling; ecm-receptor; KEGG: hsa04512
- LAMA3 (Laminin subunit alpha-3): listed by CellChatDB (via LIANA), CellChatDB v2, LIANA consensus, OmniPath ligrecextra; LAMININ signalling; ecm-receptor; KEGG: hsa04512
- LAMA4 (Laminin subunit alpha-4): listed by CellChatDB (via LIANA), CellChatDB v2, LIANA consensus, OmniPath ligrecextra; LAMININ signalling; ecm-receptor; KEGG: hsa04512
- LAMA5 (Laminin subunit alpha-5): listed by CellChatDB (via LIANA), CellChatDB v2, LIANA consensus, OmniPath ligrecextra; LAMININ signalling; ecm-receptor; KEGG: hsa04512
- LAMB1 (Laminin subunit beta-1): listed by CellChatDB (via LIANA), CellChatDB v2, LIANA consensus, OmniPath ligrecextra; LAMININ signalling; ecm-receptor; KEGG: hsa04512
- LAMB2 (Laminin subunit beta-2): listed by CellChatDB (via LIANA), CellChatDB v2, LIANA consensus, OmniPath ligrecextra; LAMININ signalling; ecm-receptor; KEGG: hsa04512
- LAMB3 (Laminin subunit beta-3): listed by CellChatDB (via LIANA), CellChatDB v2, LIANA consensus, OmniPath ligrecextra; LAMININ signalling; ecm-receptor; KEGG: hsa04512
- LAMC2 (Laminin subunit gamma-2): listed by CellChatDB (via LIANA), CellChatDB v2, LIANA consensus, OmniPath ligrecextra; LAMININ signalling; ecm-receptor; KEGG: hsa04512
- LAMC3 (Laminin subunit gamma-3): listed by CellChatDB (via LIANA), CellChatDB v2, LIANA consensus, OmniPath ligrecextra; LAMININ signalling; ecm-receptor; KEGG: hsa04512